Curated chemical-gene interactions, Comparative Toxicogenomics Database
Organism: Bos taurus

Effects on cell and tissue processes:
- the compound promotes the reaction [Benzalkonium Compounds results in increased cell death], in Chondrocytes, Cells, Cultured (PMID 20048105)

Compound: betamethasone sodium phosphate (MeSH C028994)
